Synechococcus elongatus PCC 7942: enzymatic reactions outside pathways, no EC number

Source: SynelCyc

Reactions:
- L-aspartate + oxygen + glycerone phosphate => H+ + quinolinate + phosphate + hydrogen peroxide + 2 H2O (QUINOLINATE-SYNTHE-MULTI-RXN)
   enzyme: quinolinate synthetase complex, A subunit, encoded by nadA (SYNPCC7942_1448); located in cytosol
- a supercoiled duplex DNA + ATP + H2O <=> a single stranded DNA + ADP + phosphate (EC 5.6.2; RXN0-4261)
   enzyme: ATPase, encoded by SYNPCC7942_1133, SYNPCC7942_0640, SYNPCC7942_1312, SYNPCC7942_2109, SYNPCC7942_1450, SYNPCC7942_0622, SYNPCC7942_0782, SYNPCC7942_0082; located in membrane
   enzyme: ATPase, encoded by SYNPCC7942_0815, SYNPCC7942_1305, SYNPCC7942_2071, SYNPCC7942_0560, SYNPCC7942_1414, SYNPCC7942_0255, SYNPCC7942_0417, SYNPCC7942_2236, SYNPCC7942_0564, SYNPCC7942_0941, SYNPCC7942_1244, SYNPCC7942_1620, SYNPCC7942_0181, SYNPCC7942_0350, SYNPCC7942_1639, SYNPCC7942_2148
   enzyme: ATPase, encoded by SYNPCC7942_0513, SYNPCC7942_0960; located in inner membrane
   enzyme: replicative DNA helicase, encoded by DnaB (SYNPCC7942_1325)
   enzyme: ATP-dependent DNA helicase RecG, encoded by recG (SYNPCC7942_1079)
   enzyme: ATPase, encoded by SYNPCC7942_0427; located in periplasm
   enzyme: ATP-dependent DNA helicase, RecQ family, encoded by recQ (SYNPCC7942_1301)
   enzyme: ATP-dependent DNA helicase PcrA, encoded by pcrA (SYNPCC7942_2168); located in cytosol
- S-adenosyl-L-methionine + cobalt-precorrin-3 => cobalt-precorrin-4 + S-adenosyl-L-homocysteine (EC 2.1.1.131; RXN-8761)
   enzyme: precorrin-3B C17-methyltransferase, encoded by cobJ (SYNPCC7942_1854)
- D-threo-isocitrate + NADP+ => oxalosuccinate + NADPH + H+ (EC 1.1.1; RXN-9951)
   enzyme: isocitrate dehydrogenase, NADP-dependent, encoded by icd (SYNPCC7942_1719)
- geranylgeranyl-bacteriopheophytin + NADPH + H+ <=> dihydrogeranylgeranyl-bacteriopheophytin + NADP+ (RXN-8794)
   enzyme: geranylgeranyl reductase, encoded by chlP1 (SYNPCC7942_0385), chlP2 (SYNPCC7942_0508)
- 15-cis-phytoene + an oxidized electron carrier <=> all-trans phytofluene + a reduced two electron carrier (EC 1.14.99.-; RXN-8023)
   enzyme: 15-cis phytoene desaturase, encoded by pds (SYNPCC7942_0970); located in inner membrane
- D-alanine + pyridoxal 5'-phosphate <=> pyruvate + pyridoxamine 5'-phosphate (RXN0-5240)
   enzyme: alanine racemase, encoded by alr (SYNPCC7942_2201)
- a [protein]-L-histidine + 2,3-diphospho-D-glycerate => a [protein]-Nπ-phospho-L-histidine + 3-phospho-D-glycerate (RXN-15511)
   enzyme: phosphoglycerate mutase, encoded by pgam2 (SYNPCC7942_1516), pgam3 (SYNPCC7942_2078), pgam1 (SYNPCC7942_0485)
- geranylgeranyl-bacteriochlorophyll a + NADPH + H+ <=> dihydrogeranylgeranyl-bacteriochlorophyll a + NADP+ (RXN-8789)
   enzyme: geranylgeranyl reductase, encoded by chlP2 (SYNPCC7942_0508), chlP1 (SYNPCC7942_0385)
- XMP + ammonium + ATP => GMP + AMP + diphosphate + 2 H+ (EC 6.3.4.1; GMP-SYN-NH3-RXN)
   enzyme: GMP synthase, encoded by guaA (SYNPCC7942_0189)
- an acyl-[acyl-carrier protein] + phosphate <=> an acyl phosphate + a soluble [acyl-carrier protein] (EC 2.3.1.274; RXN-9590)
   enzyme: acyl phosphate synthase, encoded by plsX (SYNPCC7942_1454); located in cytosol; evidence: computational
- a [protein]-Nπ-phospho-L-histidine + 2-or-3 phospho-D-glycerate => a [protein]-L-histidine + 2,3-diphospho-D-glycerate (RXN-15512)
   enzyme: phosphoglycerate mutase, encoded by pgam3 (SYNPCC7942_2078), pgam1 (SYNPCC7942_0485), pgam2 (SYNPCC7942_1516)
- a [protein]-L-histidine + 2,3-diphospho-D-glycerate => a [protein]-Nπ-phospho-L-histidine + 2-or-3 phospho-D-glycerate (RXN-15509)
   enzyme: phosphoglycerate mutase, encoded by pgam1 (SYNPCC7942_0485), pgam3 (SYNPCC7942_2078), pgam2 (SYNPCC7942_1516)
- a prolipoprotein + a phosphatidylglycerol <=> an (S-diacyl-sn-glyceryl)-L-cysteinyl-[apolipoprotein] + sn-glycerol 1-phosphate (EC 2.5.1.145; RXN0-20)
   enzyme: prolipoprotein diacylglyceryl transferase, encoded by lgt (SYNPCC7942_1230); located in inner membrane
- S-adenosyl-L-methionine + a non-methylated ribosomal protein L11 => a methylated ribosomal protein L11 + S-adenosyl-L-homocysteine (RXN0-5419)
   enzyme: ribosomal protein L11 methyltransferase, encoded by prmA (SYNPCC7942_1500); located in cytosol
- a [protein]-Nπ-phospho-L-histidine + 2-phospho-D-glycerate => a [protein]-L-histidine + 2,3-diphospho-D-glycerate (RXN-15510)
   enzyme: phosphoglycerate mutase, encoded by pgam2 (SYNPCC7942_1516), pgam1 (SYNPCC7942_0485), pgam3 (SYNPCC7942_2078)
- 5,6,7,8-tetrahydrobiopterin + UDP-α-D-glucose <=> H+ + tetrahydrobiopterin-glucoside + UDP (EC 2.4.1; RXN490-3608)
   enzyme: UDP-glucose:tetrahydrobiopterin glucosyltransferase, encoded by BGluT (SYNPCC7942_1918); activated by Mn2+ (allosteric); Km UDP-α-D-glucose 188 µM, 5,6,7,8-tetrahydrobiopterin 4.3 µM; evidence: experimental, PMID 11113566
- dihydrogeranylgeranyl-bacteriopheophytin + NADPH + H+ <=> tetrahydrogeranylgeranyl-bacteriopheophytin + NADP+ (RXN-8795)
   enzyme: geranylgeranyl reductase, encoded by chlP2 (SYNPCC7942_0508), chlP1 (SYNPCC7942_0385)
- NAD+ [in] + H+ [in] + 2 e- => NADH [in] (RXN0-5248)
   enzyme: NADH dehydrogenase subunit 6, encoded by ndhG (SYNPCC7942_1345); located in membrane
   enzyme: NADH dehydrogenase subunit 1, encoded by ndhA (SYNPCC7942_1343); located in thylakoid membrane (sensu Cyanobacteria)
   enzyme: NADH dehydrogenase subunit 3, encoded by ndhC (SYNPCC7942_1180); located in thylakoid membrane (sensu Cyanobacteria)
- oxalosuccinate + H+ => 2-oxoglutarate + CO2 (EC 4.1.1; RXN-8642)
   enzyme: isocitrate dehydrogenase, NADP-dependent, encoded by icd (SYNPCC7942_1719)
- an oxidized plastocyanin [in] + e- => a reduced plastocyanin [in] (RXN-12647)
   enzyme: PetD, encoded by petD (SYNPCC7942_2332); located in thylakoid membrane (sensu Cyanobacteria)
   enzyme: PetG, encoded by petG (SYNPCC7942_1479); located in thylakoid membrane (sensu Cyanobacteria)
- NADP+ [in] + H+ [in] + 2 e- => NADPH [in] (RXN-924)
   enzyme: photosystem I, encoded by psaA (SYNPCC7942_2049) + psaB (SYNPCC7942_2048) + psaC (SYNPCC7942_0535) + psaD (SYNPCC7942_1002) + psaE (SYNPCC7942_1322) + psaF (SYNPCC7942_1250) + psaI (SYNPCC7942_2343) + psaJ (SYNPCC7942_1249) + psaK (SYNPCC7942_0407) + psaL (SYNPCC7942_2342); evidence: experimental, PMID 15977059
- a plastoquinone + 2 e- + 2 H+ => a plastoquinol (RXN-12648)
   enzyme: PetD, encoded by petD (SYNPCC7942_2332); located in thylakoid membrane (sensu Cyanobacteria)
   enzyme: PetG, encoded by petG (SYNPCC7942_1479); located in thylakoid membrane (sensu Cyanobacteria)
- oxygen [in] + 4 H+ [in] + 4 e- => 2 H2O [in] (RXN0-5265)
   enzyme: cytochrome d ubiquinol oxidase, subunit II, encoded by cydB (SYNPCC7942_1766); located in membrane
   enzyme: cytochrome d ubiquinol oxidase subunit I, encoded by cydA (SYNPCC7942_1767); located in membrane
- fumarate [in] + 2 H+ [in] + 2 e- => succinate [in] (RXN0-5245)
   enzyme: succinate dehydrogenase subunit A, encoded by sdhA (SYNPCC7942_0641)
   enzyme: succinate dehydrogenase subunit C, encoded by sdhC (SYNPCC7942_0314); located in membrane
   enzyme: succinate dehydrogenase subunit B, encoded by sdhB (SYNPCC7942_1533)
- dihydrogeranylgeranyl-bacteriochlorophyll a + NADPH + H+ <=> tetrahydrogeranylgeranyl-bacteriochlorophyll a + NADP+ (RXN-8790)
   enzyme: geranylgeranyl reductase, encoded by chlP2 (SYNPCC7942_0508), chlP1 (SYNPCC7942_0385)
- tetrahydrogeranylgeranyl-bacteriopheophytin + NADPH + H+ <=> bacteriopheophytin a + NADP+ (RXN-8796)
   enzyme: geranylgeranyl reductase, encoded by chlP2 (SYNPCC7942_0508), chlP1 (SYNPCC7942_0385)
- maltose + maltohexaose <=> maltoheptaose + D-glucopyranose (MALTODEG-RXN)
   enzyme: 4-alpha-glucanotransferase, encoded by malQ (SYNPCC7942_1019)
- N-acetylglutaminylglutamine + L-glutamine <=> N-acetylglutaminylglutamine amide + L-glutamate (RXN-13456)
   enzyme: putative glutamine amidotransferase, encoded by anL18 (SYNPCC7942_B2643)
- tetrahydrogeranylgeranyl-bacteriochlorophyll a + NADPH + H+ <=> bacteriochlorophyll a + NADP+ (RXN-8791)
   enzyme: geranylgeranyl reductase, encoded by chlP2 (SYNPCC7942_0508), chlP1 (SYNPCC7942_0385)
- L-methionine + indole-3-pyruvate <=> L-tryptophan + 2-oxo-4-methylthiobutanoate (EC 2.6.1.27; RXN-14685)
   enzyme: transaminase, encoded by SYNPCC7942_1794
- L-serine + NADP+ <=> 2-aminomalonate semialdehyde + NADPH + H+ (EC 1.1.1.276; RXN0-2201)
   enzyme: 3-hydroxyacid dehydrogenase, encoded by mmsB (SYNPCC7942_1857)
- 2-oxoglutarate + coenzyme A + NAD+ <=> succinyl-CoA + CO2 + NADH (EC 1.2.1.105; 2OXOGLUTARATEDEH-RXN)
   enzyme: dihydrolipoamide dehydrogenase, encoded by pdhD (SYNPCC7942_1198); evidence: computational, PMID 15189570
   enzyme: dihydrolipoamide dehydrogenase, encoded by lpdA (SYNPCC7942_1118)
- L-selenocystathionine => 2-aminoprop-2-enoate + seleno-L-homocysteine + H+ (RXN-15137)
   enzyme: L-cysteine/cystine lyase, encoded by csdB (SYNPCC7942_1255)
